ST6GAL1: pathway-derived functional interactions
Reactome functional interaction network. Organism: Homo sapiens.

ST6GAL1 acts on [catalysis] MUC1, MUC12, MUC13, MUC15, MUC16, MUC17, MUC19, MUC2, MUC20, MUC21, MUC3A, MUC3B, MUC4, MUC5AC, MUC5B, MUC6, MUC7, MUCL1.
ST6GAL1 is acted on by [expression control] POU2F1.